BioModels MODEL1112110003: Gaetano2008_DiabetesProgressionModel

Publication: PMID 18780774

This a model from the article:
Mathematical models of diabetes progression.
De Gaetano A, Hardy T, Beck B, Abu-Raddad E, Palumbo P, Bue-Valleskey J, Porksen N. Am J Physiol Endocrinol Metab. 2008 Dec;295(6):E1462-79. 18780774 ,
Abstract:
Few attempts have been made to model mathematically the progression of type 2 diabetes. A realistic representation of the long-term physiological adaptation to developing insulin resistance is necessary for effectively designing clinical trials and evaluating diabetes prevention or disease modification therapies. Writing a good model for diabetes progression is difficult because the long time span of the disease makes experimental verification of modeling hypotheses extremely awkward. In this context, it is of primary importance that the assumptions underlying the model equations properly reflect established physiology and that the mathematical formulation of the model give rise only to physically plausible behavior of the solutions. In the present work, a model of the pancreatic islet compensation is formulated, its physiological assumptions are presented, some fundamental qualitative characteristics of its solutions are established, the numerical values assigned to its parameters are extensively discussed (also with reference to available cross-sectional epidemiologic data), and its performance over the span of a lifetime is simulated under various conditions, including worsening insulin resistance and primary replication defects. The differences with respect to two previously proposed models of diabetes progression are highlighted, and therefore, the model is proposed as a realistic, robust description of the evolution of the compensation of the glucose-insulin system in healthy and diabetic individuals. Model simulations can be run from the authors' web page.

Compartments: body (size 1)

Species
- beta cell mass: symbol B; initial 1000; fixed
- fasting serum insulin : symbol I; initial 2.6244e+08; fixed
- fasting plasma glucose : symbol G; initial 2.6244e+08; fixed
- glucose effect on pancreas: symbol h; initial 0; fixed
- net beta cell growth: symbol lamda; initial 0; fixed
- insulin resistance: symbol gamma; initial 10000; fixed

Rules and equations
- ImaxB0 = 0.0287 / 0.05
- rho = Kxg / Kxgi
- h0 = (G0 / Gh)^vh / 1 + (G0 / Gh)^vh
- TigB = Kxistart * I0 / h0 * B0
- Kag = Kxa * A0 / (G0 * (100 - A0 / 100))
- d(B)/dt = lamda * B
- h = (G / Gh)^vh / 1 + (G / Gh)^vh
- x = X0 * G / Glamda
- lamda = lamdamin + eta * (x^3 / 1 + x^3)
- d(eta)/dt = (-KetaG) * eta + Teta
- gamma = Tgl / Kxgi
- lamdamax = lamdamin - eta
- ImaxB = TigB / Kxi
- d(A)/dt = (-Kxa) * A + Kag * G * (100 - A) / 100
- d(Kxi)/dt = Kxistart + (time - t0 / tmax - t0) * (Kxiend - Kxistart)
- d(G)/dt = gamma / (rho + I)
- d(I)/dt = h * ImaxB * B

Parameters
B0 (initial Beta cell mass) = 1000; I0 (insuliemia at t0) = 50; G0 (glycemia at t0) = 5; Glamda (maximal glycemia sensitivity) = 1; Tgl (liver glucose output) = 1; Kxg (glucose uptake rate) = 1; Kxi (insulin elimination constant) = 0.05; Kxistart (insulin elimination basline) = 0.05; Kxiend (insulin elimination end) = 1; Kxgi0 (KxgI (t0)) = 0.0001; tI (midpoint Kxgi) = 1; vi (exponent in Kxgl) = 0.25
lamdamin (minimum lamda) = 0.92; eta0 (eta(t0)) = 0.04; Teta (spontaneous recovery rate) = 1; KetaG (glucose toxicity constant) = 0.02; Gh = 9; vh = 4; A0 = 100; Kxa (elimination of HbA1c) = 0.238; t0 (starting age) = 18; teta10 (half life of pancreatic reserve) = 1; tmax = 90; X0 = 1
Kxgi (Insulin sensitivity) = 0.0001; eta; A